Phase separation-mediated MAPK/ERK activation of T cell signaling pathways
Emerging regulatory mechanisms and functions of biomolecular condensates: implications for therapeutic targets. Soyoung Jeon, et al. Signal Transduct Target Ther. 2025;10(NA). PMC11701242, F7

Phase separation-mediated MAPK/ERK activation of T cell signaling pathways. a Upon activation of the T cell receptor (TCR) by an MHC-antigen complex, CD45 enzymatic activity is disrupted, allowing Lck to phosphorylate the TCR. This event promotes the membrane enrichment of ZAP70 protein, which phosphorylates LAT (Linker for Activation of T cells). LAT then undergoes phase separation and recruits its binding partner proteins, forming signaling complexes that act as upstream signal transducers of the MAPK/ERK pathway. This activation cascade ultimately enhances T cell signaling and immune responses. b Mutations in the SHP2 protein associated with Noonan syndrome and related disorders (NS/NS-ML syndrome) lead to phase separation-mediated recruitment of wild-type SHP2 protein. This recruitment enhances activation of the MAPK/ERK pathway, contributing to dysregulated cell signaling observed in these syndromes

Possible Homo sapiens genes, matched automatically to the figure's text: APC, LCK, ZAP70, PLCG1, LAT, GRB2, CSH2
